# testosterone 17beta-dehydrogenase (NADP+)
EC 1.1.1.64
Class: Oxidoreductases > Acting on the CH-OH group of donors > With NAD+ or NADP+ as acceptor
Systematic name: 17beta-hydroxysteroid:NADP+ 17-oxidoreductase
Also called: 17-ketoreductase; NADP-dependent testosterone-17beta-oxidoreductase; testosterone 17beta-dehydrogenase (NADP)

Reaction:
- testosterone + NADP+ = androstenedione + NADPH + H+

Reactions in KEGG:
- Androsterone + NADPH + H+ <=> Androstan-3alpha,17beta-diol + NADP+ (R13219)
- 5alpha-Androstane-3,17-dione + NADPH + H+ <=> Dihydrotestosterone + NADP+ (R13220)
- Testosterone + NADP+ <=> Androstenedione + NADPH + H+ (R01838)

Substrates:
- testosterone; NADP+

Products:
- androstenedione; NADPH; H+

Pathways:
- Steroid hormone biosynthesis (map00140)
- Metabolic pathways (map01100)

Comment:
- Also oxidizes 3-hydroxyhexobarbital to 3-oxohexobarbital.

Orthologs:
- testosterone 17beta-dehydrogenase (NADP+) (HSD17B3, K10207): human HSD17B3

History:
- EC 1.1.1.64 created 1965

References:
- ENDAHL GL et al. Separation of a triphosphopyridine nucleotide-specific from a diphosphopyridine nucleotide-specific 17 beta-hydroxy-(testosterone) dehydrogenase of guinea pig liver. J Biol Chem 235:2792-6 (1960) PMID:13696735
- SWEAT ML et al. Preparation and characterization of the enzyme which converts testosterone to androstenedione. J Biol Chem 185:75-84 (1950) PMID:15436478
- VILLEE CA and SPENCER JM. Some properties of the pyridine nucleotide-specific 17 beta-hydroxy steroid dehydrogenases of guinea pig liver. J Biol Chem 235:3615-9 (1960) PMID:13781425
